Organism: Homo sapiens
Source: CollecTRI2
Regulator class: candidate transcription cofactor
Content: signed links from curated resources and from text mining of abstracts (ExTRI2); counts in brackets are statements of an increase or a decrease

Activated targets (24):
- BCL2L1 (BCL2 like 1): ExTRI2; PMID 23588592
- BMAL1 (basic helix-loop-helix ARNT like 1): ExTRI2; PMID 23398316, 26657080
- CCL2 (C-C motif chemokine ligand 2): ExTRI2; PMID 25682741
- CDH2 (cadherin 2): ExTRI2; PMID 29249800
- CFLAR (CASP8 and FADD like apoptosis regulator): ExTRI2; PMID 23588592
- CTNNB1 (catenin beta 1): ExTRI2; PMID 24824780
- ELL (elongation factor for RNA polymerase II): ExTRI2 (2 up, 1 down); PMID 32152128, 36036574
- EP300 (EP300 lysine acetyltransferase): ExTRI2 (2 up, 0 down); PMID 35801925
- ESR1 (estrogen receptor 1): ExTRI2 (2 up, 0 down); PMID 17473282, 20074560, 21596782, 20429629, 30597111
- FOXO3 (forkhead box O3): ExTRI2; PMID 38062876
- IL6 (interleukin 6): ExTRI2; PMID 25682741
- KMT2D (lysine methyltransferase 2D): ExTRI2 (2 up, 0 down); PMID 35801925
- LBP (lipopolysaccharide binding protein): ExTRI2; PMID 25682741
- MACC1 (MET transcriptional regulator MACC1): ExTRI2 (2 up, 0 down); PMID 30082743
- MAPK8 (mitogen-activated protein kinase 8): ExTRI2; PMID 23352644
- MMP7 (matrix metallopeptidase 7): ExTRI2; PMID 30175866
- NR1D1 (nuclear receptor subfamily 1 group D member 1): ExTRI2 (3 up, 0 down); PMID 23398316, 24415752
- PROX1 (prospero homeobox 1): ExTRI2 (2 up, 0 down); PMID 26477307
- RPS6KB1 (ribosomal protein S6 kinase B1): ExTRI2; PMID 30093629
- SP7 (Sp7 transcription factor): ExTRI2; PMID 37686441
- SPARC (secreted protein acidic and cysteine rich): ExTRI2 (2 up, 0 down); PMID 34624572
- STEAP4 (STEAP4 metalloreductase): ExTRI2; PMID 25682741
- TNF (tumor necrosis factor): ExTRI2; PMID 25682741
- TP53 (tumor protein p53): ExTRI2 (3 up, 0 down); PMID 25732823, 30893604, 26074075, 24129246, 25406032

Repressed targets (16):
- HDAC3 (histone deacetylase 3): ExTRI2 (0 up, 5 down); PMID 21030595, 27904654
- ABCA1 (ATP binding cassette subfamily A member 1): ExTRI2; PMID 25661920
- ESR2 (estrogen receptor 2): ExTRI2; PMID 20074560
- FOXP3 (forkhead box P3): ExTRI2 (1 up, 2 down); PMID 26060310
- BRCA1 (BRCA1 DNA repair associated): ExTRI2; PMID 20160719
- PARP1 (poly(ADP-ribose) polymerase 1): ExTRI2; PMID 28336669
- RELB (RELB proto-oncogene, NF-kB subunit): ExTRI2; PMID 25362179
- PRKAA1 (protein kinase AMP-activated catalytic subunit alpha 1): ExTRI2; PMID 25682741
- CXCL8 (C-X-C motif chemokine ligand 8): ExTRI2 (0 up, 3 down); PMID 29416683
- SLC2A4 (solute carrier family 2 member 4): ExTRI2 (0 up, 2 down); PMID 30139876
- UCP1 (uncoupling protein 1): ExTRI2 (0 up, 2 down); PMID 28481291
- PCK1 (phosphoenolpyruvate carboxykinase 1): ExTRI2 (0 up, 2 down); PMID 24415752
- NFKB2 (nuclear factor kappa B subunit 2): ExTRI2; PMID 25362179
- NR1H3 (nuclear receptor subfamily 1 group H member 3): ExTRI2 (1 up, 1 down); PMID 25661920
- SUV39H1 (SUV39H1 histone lysine methyltransferase): ExTRI2 (0 up, 2 down); PMID 21030595, 19218236
- SIRT1 (sirtuin 1): ExTRI2 (5 up, 35 down); PMID 31591441, 18235502, 21596782, 23805287, 21030595, 18235501, 25732823, 24009628 and 26 more

Targets with no sign in the literature, given a positive sign by the database's default rules (15):
- HSF1 (heat shock transcription factor 1): ExTRI2; PMID 23349863
- SOCS2 (suppressor of cytokine signaling 2): ExTRI2; PMID 30139876
- CLOCK (clock circadian regulator): ExTRI2; PMID 26657080
- SOCS3 (suppressor of cytokine signaling 3): ExTRI2; PMID 30139876
- TRIB3 (tribbles pseudokinase 3): ExTRI2; PMID 34921839
- IGF1 (insulin like growth factor 1): ExTRI2; PMID 30139876
- RARA (retinoic acid receptor alpha): ExTRI2; PMID 20429629
- AURKB (aurora kinase B): ExTRI2; PMID 35672287
- AKT1 (AKT serine/threonine kinase 1): ExTRI2; PMID 34921839
- HSPA4 (heat shock protein family A (Hsp70) member 4): ExTRI2; PMID 23349863
- MDM2 (MDM2 proto-oncogene): ExTRI2; PMID 38062876
- BCL6 (BCL6 transcription repressor): ExTRI2; PMID 30139876
- STAT5A (signal transducer and activator of transcription 5A): ExTRI2; PMID 30139876
- CISH (cytokine inducible SH2 containing protein): ExTRI2; PMID 30139876
- AR (androgen receptor): ExTRI2; PMID 25661920, 26249023

Regulator: CCAR2 (cell cycle and apoptosis regulator 2)
